# Seminal plasma protein BSP-30 kDa (UniProt P81019, BMDBP01414)

Organism: Bos taurus
Type: enzyme
General function: Involved in heparin binding
Specific function: Binds to spermatozoa upon ejaculation and may play a role in sperm capacitation. Displays heparin-, gelatin- and phospholipid-binding activities.

## Associated metabolites
Heparin